RHEA:41932: oleoyl-[acyl-carrier-protein] hydrolase

Enzyme classification: EC 3.1.2.14, oleoyl-[acyl-carrier-protein] hydrolase
Equation: hexadecanoyl-[ACP] + H2O = hexadecanoate + holo-[ACP] + H(+)
Left side:
- hexadecanoyl-[ACP]: GENERIC:9652; reactive part O-(S-hexadecanoylpantetheine-4'-phosphoryl)-L-serine residue (CHEBI:78483)
- H2O [water]: CHEBI:15377; formula H2O, charge 0; SMILES O
Right side:
- hexadecanoate: CHEBI:7896; formula C16H31O2, charge -1; SMILES CCCCCCCCCCCCCCCC(=O)[O-]
- holo-[ACP]: GENERIC:9685; reactive part O-(pantetheine-4'-phosphoryl)-L-serine residue (CHEBI:64479)
- H(+) [hydron]: CHEBI:15378; formula H, charge 1; SMILES [H+]
Reaction SMILES (left to right): *N[C@@H](COP(=O)([O-])OCC(C)(C)[C@@H](O)C(=O)NCCC(=O)NCCSC(=O)CCCCCCCCCCCCCCC)C(*)=O.[H]O[H]>>CCCCCCCCCCCCCCCC(=O)[O-].*N[C@@H](COP(=O)([O-])OCC(C)(C)[C@@H](O)C(=O)NCCC(=O)NCCS)C(*)=O.[H+]
Status: approved, chemically balanced.
Gene Ontology function: GO:0016297 fatty acyl-[ACP] hydrolase activity
Cross-references: EcoCyc RXN-9549; MetaCyc RXN-9549; KEGG R01706
Specific form of: a fatty acyl-[ACP] + H2O = a fatty acid + holo-[ACP] + H(+) (RHEA:44596)

Enzymes curated in Swiss-Prot (9 proteins, 9 organisms):
- Arabidopsis thaliana (Mouse-ear cress): FATB, Palmitoyl-acyl carrier protein thioesterase, chloroplastic (Q9SJE2; experimental; PMID:12061798, PMID:7840673)
- Cuphea viscosissima (Blue waxweed): FATB2, Acyl-[acyl-carrier-protein] hydrolase FATB2, chloroplastic (G3ESV0; physiological direction left-to-right; experimental; PMID:21831316, PMID:29491418, PMID:30409825)
- Homo sapiens (Human): FASN, Fatty acid synthase (P49327; physiological direction left-to-right; experimental; PMID:15507492, PMID:7567999, PMID:8962082, PMID:9356448)
- Bos taurus (Bovine): FASN, Fatty acid synthase (Q71SP7; physiological direction left-to-right; curator inference; PMID:16772574)
- Cuphea hookeriana (Cigar plant): FATB1, Palmitoyl-acyl carrier protein thioesterase, chloroplastic (Q39513)
- Gallus gallus (Chicken): FASN, Fatty acid synthase (P12276; physiological direction left-to-right; curator inference; PMID:1939144, PMID:2681189, PMID:6654913)
- Gossypium hirsutum (Upland cotton) (Gossypium mexicanum): FATB1, Palmitoyl-acyl carrier protein thioesterase, chloroplastic (Q9SQI3)
- Mus musculus (Mouse): Fasn, Fatty acid synthase (P19096; physiological direction left-to-right; by similarity)
- Rattus norvegicus (Rat): Fasn, Fatty acid synthase (P12785; physiological direction left-to-right; curator inference; PMID:15715522, PMID:8250834, PMID:8756713)

Literature: PMID:16107329, PMID:9356448, PMID:12061798, PMID:7840673, PMID:8962082
